Organism: Homo sapiens

Regulation collected from pathway and interaction resources:
1. AR (Androgen receptor) regulates transcription of [this gene product] [HTRIdb; PMID 20610535]
2. Small molecules without a cited paper, each acts on [this gene product]: 126941 [CancerDrugsDB]
3. Binding partners, no direction known: ATP5F1D [HINT, HuRI, IntAct; PMID 33961781, 37244256, 32296183]

Intercellular roles and location: intracellular, receptor

Target: ATP5F1E
Identifier: P56381
Protein name: ATP synthase F(1) complex subunit epsilon, mitochondrial